RHEA:37423: aclacinomycin-N oxidase

Enzyme classification: EC 1.1.3.45, aclacinomycin-N oxidase
Equation: aclacinomycin N + O2 = aclacinomycin A + H2O2
Participants:
- aclacinomycin N [aclacinomycin N zwitterion]: CHEBI:77991; formula C42H55NO15, charge 0; SMILES CC[C@@]1(O)C[C@H](O[C@H]2C[C@H]([NH+](C)C)[C@H](O[C@H]3C[C@H](O)[C@H](O[C@H]4CC[C@H](O)[C@H](C)O4)[C@H](C)O3)[C@H](C)O2)c2c(cc3c(c2[O-])C(=O)c2c(O)cccc2C3=O)[C@H]1C(=O)OC
- O2 [dioxygen]: CHEBI:15379; formula O2, charge 0; SMILES O=O
- aclacinomycin A [aclacinomycin A zwitterion]: CHEBI:77980; formula C42H53NO15, charge 0; SMILES CC[C@@]1(O)C[C@H](O[C@H]2C[C@H]([NH+](C)C)[C@H](O[C@H]3C[C@H](O)[C@H](O[C@H]4CCC(=O)[C@H](C)O4)[C@H](C)O3)[C@H](C)O2)c2c(cc3c(c2[O-])C(=O)c2c(O)cccc2C3=O)[C@H]1C(=O)OC
- H2O2 [hydrogen peroxide]: CHEBI:16240; formula H2O2, charge 0; SMILES OO
Reaction SMILES (left to right): CC[C@@]1(O)C[C@H](O[C@H]2C[C@H]([NH+](C)C)[C@H](O[C@H]3C[C@H](O)[C@H](O[C@H]4CC[C@H](O)[C@H](C)O4)[C@H](C)O3)[C@H](C)O2)C2=C(/C=C3/C(=O)C4=C(C(=O)\C3=C/2[O-])C(O)=CC=C4)[C@H]1C(=O)OC.O=O>>CC[C@@]1(O)C[C@H](O[C@H]2C[C@H]([NH+](C)C)[C@H](O[C@H]3C[C@H](O)[C@H](O[C@H]4CCC(=O)[C@H](C)O4)[C@H](C)O3)[C@H](C)O2)C2=C(/C=C3/C(=O)C4=C(C(=O)\C3=C/2[O-])C(O)=CC=C4)[C@H]1C(=O)OC.[H]OO[H]
Status: approved, chemically balanced.
Cross-references: MetaCyc RXN-14689; KEGG R09334

Enzymes curated in Swiss-Prot (1 proteins, 1 organisms):
- Streptomyces galilaeus: aknOx, Aclacinomycin-N/aclacinomycin-A oxidase (Q0PCD7; experimental; PMID:17395717)

Literature: PMID:17242508, PMID:17395717
